Salb-GEM: Alternate Carbon
Organism: Streptomyces albus J1074
1 reaction and 1 gene.
The model file names no subsystems; reactions are grouped by the subsystem or pathway that their identifiers have in BiGG, VMH, KEGG or MetaCyc, so a group may be only a fragment of its pathway.

1. Trans-aconitate methyltransferase (ACONMT), EC 2.1.1.144
   trans-Aconitate + S-Adenosyl-L-methionine -> E-3-carboxy-2-pentenedioate 6-methyl ester + S-Adenosyl-L-homocysteine  (cytoplasm)
   Genes: XNR_2073
   Note: Included by getModelFromHomology